# Cadherin-related family member 4 (gene CDHR4, UniProt A6H8M9, HMDBP07526, locus 3p21.31); also called Cadherin-like protein 29

Organism: Homo sapiens
Location: Membrane; Single-pass type I membrane protein (Potential)
General function: Involved in calcium ion binding
Specific function: Cadherins are calcium dependent cell adhesion proteins. They preferentially interact with themselves in a homophilic manner in connecting cells; cadherins may thus contribute to the sorting of heterogeneous cell types
Domains: Cadherin (PF00028)

## Associated metabolites
Calcium

## Gene Ontology
Component: cell part; membrane; plasma membrane
Function: ion binding; cation binding; metal ion binding; binding; calcium ion binding
Process: cellular process; cell adhesion; cell-cell adhesion; homophilic cell adhesion

## References
PMID 15489334, PMID 12975309